PRC1 (protein regulator of cytokinesis 1)
Homo sapiens, PhosphoSitePlus regulatory sites

Protein type: Cell cycle regulation; Cytoskeletal; Microtubule-binding; Motility/polarity/chemotaxis
UniProt: O43663

Modified sites with a known effect (7):
- Y464 phosphorylation: QTETEMLyGSAPRTP | domain MAP65_ASE1 | function: intracellular localization | PMID 33510346
- T470 phosphorylation: LYGSAPRtPSKRRGL | domain MAP65_ASE1 | function: activity, induced; intracellular localization | process: cell cycle regulation; cytoskeletal reorganization | protein binding: PRC1 (induced) | note: recruitment to the anaphase spindle | PMID 16603632; 17438553; 17512944; 27551054
- T481 phosphorylation: RRGLAPNtPGKARKL | function: activity, induced; intracellular localization; activity, inhibited; phosphorylation | process: cell cycle regulation; carcinogenesis, inhibited; cell growth, induced; chromatin organization, altered; cytoskeletal reorganization | PMID 16603632; 17512944; 24120663; 27551054; 30626720; 30992425; 34158398
- S577 phosphorylation: FSINSVAsTYSEFAK | function: phosphorylation | note: Docking site phosphorylation at T616 is regulated  T578  phosphorylation. | PMID 17351640
- T578 phosphorylation: SINSVAStYSEFAKD | function: phosphorylation | note: Docking site phosphorylation at T616 is regulated  T578  phosphorylation. | PMID 17351640
- S615 phosphorylation: ATSGILNsTNIQS__ | function: molecular association, regulation | protein binding: PLK1 (induced) | note: phosphorylation and docking site of PLK1 | PMID 17351640
- T616 phosphorylation: TSGILNStNIQS___ | function: molecular association, regulation | process: cell cycle regulation; chromatin organization, altered; cytoskeletal reorganization | protein binding: PLK1 (induced) | note: Dephosphorylation at T481 and phosphorylation at T616 lead to mitotic exit | PMID 17351640; 22621898; 23940115; 24120663
